Apoaequorins-with-CTZ (cpd36960) in ModelSEED biochemistry

formula C20H14N3OR4, charge 0; SMILES *~n1c(-c2ccc(*)cc2)cn2c(O)c(Cc3ccc(*)cc3)nc2c1C*

Synonyms: an apoaequorin containing coelenterazine

MetaCyc Apoaequorins-with-CTZ

Formed in:
- Apoaequorins + Coelenterazines <=> Apoaequorins-with-CTZ (rxn45141)
Consumed in:
- O2 + Apoaequorins-with-CTZ <=> Aequorins (rxn43011)